Caption: The Purine Metabolic Pathway—ATP is sequentially degraded to hypoxanthine and xanthine, which are substrates of XOR. Guanine can also be converted to xanthine increasing substrate availability for XDH/XO. XOR exists in two interconvertible forms, the dehydrogenase form (XDH) that reduces NAD+, while the oxidase form (XO) of the enzyme reduces oxygen, concomitantly producing superoxide and hydrogen peroxide. The oxidase form of the enzyme is the predominant source of ROS production and is associated with disrupting homeostasis in inflammatory pathologies, including chronic wounds. Both forms of XOR catalyze the conversion of hypoxanthine to xanthine and finally xanthine to uric acid. In humans, uric acid is the terminal metabolite in the purine metabolic pathway and is found in elevated levels in wound fluid from chronic wounds. ADP, adenosine diphosphate; AMP, adenosine monophosphate; ATP, adenosine triphosphate; NADH, nicotinamide adenine dinucleotide reduced form; ROS, reactive oxygen species; XDH, xanthine dehydrogenase; XO, xanthine oxidase; XOR, xanthine oxidoreductase. (Reproduced from Pacher et al.)
Paper: Xanthine Oxidoreductase: A Novel Therapeutic Target for the Treatment of Chronic Wounds?. Melissa L. Fernandez, et al. Adv Wound Care (New Rochelle). 2018 Mar 1;7(3):95-104. PMC5833883, F1
Pathway figure: Xanthine Oxidoreductase: A Novel Therapeutic Target for the Treatment of Chronic Wounds?
